Phenylalanine metabolism (pathway)

ModelSEED model template for microbial. Each reaction is followed by the functional roles that bring it into a model.

NAD + CoA + Acetaldehyde <=> NADH + Acetyl-CoA + H+ (rxn00171; conditional)
  requires: Acetaldehyde dehydrogenase (acetylating) (EC 1.2.1.10) OR Acetaldehyde dehydrogenase (EC 1.2.1.10)
Acetyl-CoA + L-Phenylalanine <=> CoA + H+ + N-Acetyl-L-phenylalanine (rxn00492; conditional)
H2O + ATP + L-Phenylalanine <=> PPi + AMP + H+ + D-Phenylalanine (rxn00485; conditional)
2-Oxoglutarate + D-Phenylalanine <=> Phenylpyruvate + D-Glutamate (rxn01156; conditional)
  requires: D-amino-acid transaminase (EC 2.6.1.21)
O2 + Phenylpyruvate => CO2 + 2-Hydroxyphenylacetate (rxn00999; conditional)
  requires: 4-hydroxyphenylpyruvate dioxygenase (EC 1.13.11.27)
O2 + L-Phenylalanine <=> H2O + CO2 + 2-Phenylacetamide (rxn00489; conditional)
  requires: phenylalanine 2-monooxygenase (EC 1.13.12.9)
L-Phenylalanine <=> NH3 + (E)-Cinnamate (rxn00495; conditional)
NADH + Acetate + 2 H+ + Benzoate <=> 2 H2O + NAD + (E)-Cinnamate (rxn01039; gapfilling)
H2O + Hippurate <=> Glycine + Benzoate (rxn01037; conditional)
L-Phenylalanine + H+ => CO2 + Phenethylamine (rxn00497; conditional)
  requires: Aromatic-L-amino-acid decarboxylase (EC 4.1.1.28)
H2O + O2 + Phenethylamine <=> NH3 + H2O2 + alpha-Tolualdehyde (rxn01903; conditional)
  requires: monoamine oxidase (EC 1.4.3.4)
H2O + NAD + alpha-Tolualdehyde <=> NADH + H+ + PACT (rxn01840; conditional)
  requires: Phenylacetaldehyde dehydrogenase (EC 1.2.1.39)
ATP + CoA + PACT => PPi + AMP + H+ + Phenylacetyl-CoA (rxn01842; conditional)
  requires: Phenylacetate-coenzyme A ligase (EC 6.2.1.30) PaaF
L-Glutamine + Phenylacetyl-CoA <=> CoA + H+ + alpha-N-Phenylacetyl-L-glutamine (rxn01878; conditional)
NAD + PLCT <=> NADH + H+ + Phenylpyruvate (rxn00997; conditional)
  requires: (R)-4-hydroxyphenyllactate dehydrogenase (EC 1.1.1.222) OR hydroxyphenylpyruvate reductase (EC 1.1.1.237)
H+ + Phenylpyruvate <=> CO2 + alpha-Tolualdehyde (rxn01003; conditional)
H2O + NADP + alpha-Tolualdehyde <=> NADPH + H+ + PACT (rxn01841; conditional)
H2O + H+ + 2-Phenylacetamide <=> NH3 + PACT (rxn01843; conditional)
  requires: Aliphatic amidase amiE (EC 3.5.1.4)
NADP + PLCT <=> NADPH + H+ + Phenylpyruvate (rxn00998; conditional)
  requires: (R)-4-hydroxyphenyllactate dehydrogenase (EC 1.1.1.222) OR hydroxyphenylpyruvate reductase (EC 1.1.1.237)
Phenylpyruvate <=> enol-Phenylpyruvate (rxn01004; conditional)
  requires: phenylpyruvate tautomerase (EC 5.3.2.1)
S-Adenosyl-L-methionine + Caffeoyl-CoA <=> S-Adenosyl-homocysteine + H+ + Feruloyl-CoA (rxn01426; conditional)
H2O + Feruloyl-CoA <=> 4-Hydroxy-3-methoxyphenyl-beta-hydroxypropionyl-CoA (rxn04024; conditional)
4-Hydroxy-3-methoxyphenyl-beta-hydroxypropionyl-CoA <=> Acetyl-CoA + Vanillin (rxn04025; conditional)
Acetyl-CoA + Succinyl-CoA <=> CoA + 3-Oxoadipyl-CoA (rxn00598; conditional)
NAD + (3S)-3-Hydroxyadipyl-CoA <=> NADH + H+ + 3-Oxoadipyl-CoA (rxn04750; conditional)
  requires: (Enoyl-CoA hydratase [isoleucine degradation] (EC 4.2.1.17) AND 3-hydroxyacyl-CoA dehydrogenase (EC 1.1.1.35)) OR 3-hydroxyacyl-CoA dehydrogenase (EC 1.1.1.35)
NAD + 2-phenylethanol <=> NADH + H+ + alpha-Tolualdehyde (rxn01902; conditional)
  requires: aryl-alcohol dehydrogenase (EC 1.1.1.90)
H2O + NAD + alpha-Tolualdehyde <=> NADH + 2 H+ + Phenylacetic acid (rxn20533; gapfilling)
NADH + O2 + H+ + Dihydro-3-coumaric acid => H2O + NAD + 2,3-Dihydroxyphenylpropanoate (rxn04601; conditional)
  requires: 3-(3-hydroxy-phenyl)propionate hydroxylase (EC 1.14.13.-)
O2 + 2,3-Dihydroxyphenylpropanoate => H+ + 2-Hydroxy-6-oxonona-2,4-diene-1,9-dioate (rxn03038; conditional)
  requires: 2,3-dihydroxyphenylpropionate 1,2-dioxygenase (EC 1.13.11.-) OR 3-carboxyethylcatechol 2,3-dioxygenase (EC 1.13.11.16)
H2O + 2-Hydroxy-6-oxonona-2,4-diene-1,9-dioate => Succinate + H+ + Oxopent-4-enoate (rxn01895; conditional)
  requires: 2-hydroxy-6-ketonona-2,4-dienedioic acid hydrolase (EC 3.7.1.-)
H2O + Oxopent-4-enoate => 4-Hydroxy-2-oxovalerate (rxn01893; conditional)
  requires: 2-keto-4-pentenoate hydratase (EC 4.2.1.-)
Pyruvate + Acetaldehyde <=> 4-Hydroxy-2-oxovalerate (rxn00540; conditional)
  requires: 4-hydroxy-2-oxovalerate aldolase (EC 4.1.3.-) OR 4-hydroxy-2-oxovalerate aldolase (EC 4.1.3.39)
NADH + O2 + H+ + 3-Coumaric acid => H2O + NAD + 2,3-dihydroxicinnamic acid (rxn04602; conditional)
  requires: 3-(3-hydroxy-phenyl)propionate hydroxylase (EC 1.14.13.-)
O2 + 2,3-dihydroxicinnamic acid => H+ + 2-Hydroxy-6-ketononatrienedioate (rxn04603; conditional)
  requires: 2,3-dihydroxyphenylpropionate 1,2-dioxygenase (EC 1.13.11.-) OR 3-carboxyethylcatechol 2,3-dioxygenase (EC 1.13.11.16)
H2O + 2-Hydroxy-6-ketononatrienedioate => H+ + Fumarate + Oxopent-4-enoate (rxn04604; conditional)
  requires: 2-hydroxy-6-ketonona-2,4-dienedioic acid hydrolase (EC 3.7.1.-)
S-Adenosyl-L-methionine + Cathine <=> S-Adenosyl-homocysteine + H+ + (+)-Pseudoephedrine (rxn12110; conditional)
S-Adenosyl-L-methionine + Norephedrine <=> S-Adenosyl-homocysteine + H+ + Ephedrine (rxn12112; conditional)
NAD + Ephedrine <=> NADH + 2 H+ + (R)-2-Methylimino-1-phenylpropan-1-ol (rxn02580; conditional)
Cathinone => Pyruvophenone (rxn15956; conditional)
CO2 + Pyruvophenone => Pyruvate + Benzoate (rxn15955; gapfilling)
8-Methyl-6-nonenoic acid => 3 Malonyl-CoA + Isobutyryl-CoA (rxn15957; gapfilling)
H2O + NADP + 3-Oxo-5,6-dehydrosuberyl-CoA semialdehyde <=> NADPH + 2 H+ + 3-Oxo-5,6-dehydrosuberyl-CoA (rxn16661; conditional)
CoA + 3-Oxo-5,6-dehydrosuberyl-CoA <=> Acetyl-CoA + 5-Carboxy-2-pentenoyl-CoA (rxn16680; conditional)
Acetyl-CoA + D-Phenylalanine <=> CoA + H+ + N-Acetyl-D-phenylalanine (rxn02754; conditional)
H2O + 2-Oxepin-2(3H)-ylideneacetyl-CoA => 3-Oxo-5,6-dehydrosuberyl-CoA semialdehyde (rxn16677; conditional)
2-Oxepin-2(3H)-ylideneacetyl-CoA => 2-(1,2-Epoxy-1,2-dihydrophenyl)acetyl-CoA (rxn16678; conditional)
NADH + Acetate + 2 H+ + 4-Hydroxybenzoate <=> 2 H2O + NAD + 4-Coumarate (rxn00970; gapfilling)
ATP + CoA + 4-Coumarate <=> PPi + AMP + 4-Coumaroyl-CoA (rxn01182; conditional)
NADH + H+ + (E)-Cinnamate <=> NAD + Phenylpropanoate (rxn01610; conditional)
NADH + O2 + H+ + Phenylpropanoate => NAD + cis-3-(3-carboxyethyl)-3,5-cyclohexadiene-1,2-diol (rxn04597; conditional)
  requires: 3-phenylpropionate dioxygenase, alpha subunit (EC 1.14.12.19) OR 3-phenylpropionate dioxygenase, beta subunit (EC 1.14.12.19) OR (3-phenylpropionate dioxygenase ferredoxin subunit AND 3-phenylpropionate dioxygenase ferredoxin--NAD(+) reductase component (EC 1.18.1.3))
NAD + cis-3-(3-carboxyethyl)-3,5-cyclohexadiene-1,2-diol <=> NADH + H+ + 2,3-Dihydroxyphenylpropanoate (rxn04599; conditional)
  requires: 2,3-dihydroxy-2,3-dihydro-phenylpropionate dehydrogenase (EC 1.3.1.-)
NADPH + O2 + H+ + (E)-Cinnamate <=> H2O + NADP + 4-Coumarate (rxn01611; conditional)
NADPH + O2 + H+ + (E)-Cinnamate <=> H2O + NADP + trans-2-Hydroxycinnamate (rxn01612; conditional)
NAD + Melilotate <=> NADH + H+ + trans-2-Hydroxycinnamate (rxn02633; conditional)
NADH + O2 + H+ + Melilotate => H2O + NAD + 2,3-Dihydroxyphenylpropanoate (rxn02416; conditional)
  requires: 3-(3-hydroxy-phenyl)propionate hydroxylase (EC 1.14.13.-) OR melilotate 3-monooxygenase (EC 1.14.13.4)
NAD + CoA + Benzoylformate <=> NADH + CO2 + Benzoyl-CoA (rxn01772; conditional)
Glycine + Benzoyl-CoA <=> CoA + H+ + Hippurate (rxn01773; conditional)
NADH + O2 + PACT <=> H2O + NAD + 2-Hydroxyphenylacetate (rxn03783; conditional)
Glycine + Phenylacetyl-CoA <=> CoA + H+ + Phenylacetylglycine (rxn04073; conditional)
NADH + O2 + H+ + (E)-Cinnamate => NAD + cis-3-(3-Carboxyethenyl)-3,5-cyclohexadiene-1,2-diol (rxn04598; conditional)
  requires: 3-phenylpropionate dioxygenase, alpha subunit (EC 1.14.12.19) OR 3-phenylpropionate dioxygenase, beta subunit (EC 1.14.12.19)
NAD + cis-3-(3-Carboxyethenyl)-3,5-cyclohexadiene-1,2-diol <=> NADH + H+ + 2,3-dihydroxicinnamic acid (rxn04600; conditional)
  requires: 2,3-dihydroxy-2,3-dihydro-phenylpropionate dehydrogenase (EC 1.3.1.-)
H2O + 5-Carboxy-2-pentenoyl-CoA <=> (3S)-3-Hydroxyadipyl-CoA (rxn04751; conditional)
H2O + 2 Chinone + Phenylacetyl-CoA <=> 2 Quinol + Phenylglyoxylyl-CoA (rxn04999; conditional)
H2O + Phenylglyoxylyl-CoA <=> CoA + H+ + Benzoylformate (rxn05047; conditional)
NADPH + O2 + H+ + Phenylacetyl-CoA => H2O + NADP + 2-(1,2-Epoxy-1,2-dihydrophenyl)acetyl-CoA (rxn16679; conditional)
H2O + Phenylacetyl-CoA => CoA + H+ + Phenylacetic acid (rxn16681; conditional)